Thymidine salvage pathway in E
Genetic Requirements for Sensitivity of Bacteriophage T7 to Dideoxythymidine. Ngoc Q. Tran, et al. J Bacteriol. 2014 Aug;196(15):2842-2850. PMC4135679, F1

Thymidine salvage pathway in E. coli. deoA, thymidine phosphorylase (); tdk, thymidine kinase (); yjjG, dUMP phosphatase (); tmk, thymidylate kinase (); ndk, nucleoside diphosphate kinase (); amk, adenylate kinase (); thyA, thymidylate synthase (); dT, thymidine; dU, deoxyuridine; dR-1-P, deoxyribose-1-phosphate; broken arrow, synthesis de novo.
